TYW1 (Homo sapiens): relations recorded in Comparative Toxicogenomics Database
This database curates links between chemicals and genes. Its gene-to-gene pairs are inferred by rule, often only because both genes are linked to the same chemical, so the cited papers may not show a direct effect.

TYW1 has its state changed by AQP7 [PMID 11972053, 32406909]; AQP9 [PMID 11972053, 19341753, 32406909]; AS3MT [PMID 28537708, 32406909]; CTSL [PMID 23968587, 32406909]; GSTO1 [PMID 16930657, 32406909]; PNP [PMID 12928150, 19248796, 32406909]; SLCO1B1 [PMID 16479312, 32406909].
TYW1 is affected by CGP 52608 [PMID 28238834]; acrolein [PMID 32699268]; aflatoxin B1 [PMID 20106945, 27153756, 30157460]; alpha-pinene [PMID 32699268]; arsenite(3-) [PMID 32406909]; benzo[a]pyrene [PMID 20064835, 20106945, 21632981, 32234424]; benzo[a]pyrene diol epoxide I [PMID 19150397]; bisphenol A [PMID 31601247]; cisplatin [PMID 19561079]; cyclosporin A [PMID 25562108]; fulvestrant [PMID 31601247]; ozone [PMID 32699268]; volatile organic compound [PMID 32699268].
TYW1 is in a complex with G3BP1; RORA.